Source: MiMeDB, the Microbial Metabolites Database

## Reactions (main precursor => main product)
Deoxyadenosine monophosphate => Deoxyadenosine; enzyme: 5'-nucleotidase SurE 1; found in 6 microbes, among them Pyrobaculum aerophilum, Escherichia coli, Acinetobacter phage SH-Ab 15497, Salmonella phage PMBT28, Cyanophage S-2L, Enhodamvirus VC8; source RHEA

Reaction type: Hydrolysis of bond; Hydrolysis of nucleotide